Reaction: sphinganine (MNXM733692) [side 1] = sphinganine (MNXM733692) [side 2]
Mass and charge balanced. Transport between compartments.

The same reaction in each source database:
- BiGG: Sphinganine C18H40NO2 [model boundary] = Sphinganine C18H40NO2 [extracellular]
- BiGG: Sphinganine C18H40NO2 [cytosol] = Sphinganine C18H40NO2 [extracellular]
- BiGG: Sphinganine C18H40NO2 [Golgi] = Sphinganine C18H40NO2 [cytosol]
- BiGG: Sphinganine C18H40NO2 [nucleus] = Sphinganine C18H40NO2 [cytosol]
- BiGG: Sphinganine C18H40NO2 [cytosol] = Sphinganine C18H40NO2 [endoplasmic reticulum]
- ModelSEED: Sphinganine [inside] = Sphinganine [outside]
- VMH: sphinganine(1+) [extracellular] => sphinganine(1+) [cytosol]
- VMH: sphinganine(1+) [cytosol] => sphinganine(1+) [Golgi]
- VMH: sphinganine(1+) [cytosol] => sphinganine(1+) [nucleus]
- VMH: sphinganine(1+) [endoplasmic reticulum] => sphinganine(1+) [cytosol]

Names: Exchange of Sphinganine; Passive Diffusion into Extracellular Space; Sphinganine Intracellular Transport; Sphinganine intracellular transport; TR_met774_c_v

Source identifiers: BiGG EX_sphgn_e, BiGG SPHGNte, BiGG SPHGNtg, BiGG SPHGNtn, BiGG SPHGNtr, ModelSEED rxn31884, VMH SPHGNte, VMH SPHGNtg, VMH SPHGNtn, VMH SPHGNtr
MetaNetX MNXR104483
